Reaction: hydrogencarbonate (MNXM1094693) + but-2-enoyl-CoA (MNXM1363935) + ATP (MNXM3) = 5 H(+) (MNXM1) + ADP (MNXM40333) + (2E)-glutaconyl-CoA (MNXM725881) + phosphate (MNXM9)
Mass and charge balanced.

The same reaction in each source database:
- SABIO-RK: ATP + Hydrogencarbonate + Crotonoyl-CoA = ADP + Phosphate + Glutaconyl-1-CoA

Names: methylcrotonoyl-CoA carboxylase
EC numbers: 6.4.1.4 (methylcrotonoyl-CoA carboxylase)
Source identifiers: SABIO-RK 13918
MetaNetX MNXR132460
